MNXR112854: R09430

Reaction: 4-(Methylnitrosamino)-1-(3-pyridyl-N-oxide)-1-butanol = 4-(methylnitrosamino)-1-(3-pyridyl)-1-butanol
Not balanced or not checked.
Compounds:
- 4-(Methylnitrosamino)-1-(3-pyridyl-N-oxide)-1-butanol (MNXM14693; chebi:82589), C10H15N3O3, charge 0, SMILES CN(CCCC(O)C1=C[N+]([O-])=CC=C1)N=O
- 4-(methylnitrosamino)-1-(3-pyridyl)-1-butanol (MNXM4356; chebi:82569), C10H15N3O2, charge 0, SMILES CN(CCCC(O)C1=CN=CC=C1)N=O

The same reaction in each source database:
- KEGG R09430: 4-(Methylnitrosamino)-1-(3-pyridyl)-1-butanol <=> 4-(Methylnitrosamino)-1-(3-pyridyl-N-oxide)-1-butanol
- ModelSEED rxn16267 (R09430): 4-(Methylnitrosamino)-1-(3-pyridyl)-1-butanol = 4-(Methylnitrosamino)-1-(3-pyridyl-N-oxide)-1-butanol
